Reaction: (R)-lipoamide (MNXM1024) + 2-Methyl-1-hydroxybutyl-ThPP (MNXM739352) = thiamine diphosphate (MNXM256) + [Dihydrolipoyllysine-residue (2-methylpropanoyl)transferase] S-(2-methylbutanoyl)dihydrolipoyllysine (MNXM738205)
Not balanced or not checked.

The same reaction in each source database:
- ModelSEED: Lipoamide + 2-Methyl-1-hydroxybutyl-TPP = TPP + H+ + S-(2-Methylbutanoyl)-dihydrolipoamide-E

Names: R07604; 3-methyl-2-oxobutanoate dehydrogenase (2-methylpropanoyl-transferring)
EC numbers: 1.2.4.4 (3-methyl-2-oxobutanoate dehydrogenase (2-methylpropanoyl-transferring))
Source identifiers: ModelSEED rxn07435
MetaNetX MNXR142264
